1,3,6,8-tetrahydroxynaphthalene biosynthetic gene cluster from Nodulisporium sp. ATCC74245 (MIBiG BGC0001257)

Organism: Nodulisporium sp. ATCC74245 (NCBI taxon 96454)
Biosynthetic class: PKS
Locus: AF151533.1
Annotation: completeness unknown, quality questionable.

Compounds
- 1,3,6,8-tetrahydroxynaphthalene: C10H8O4, 192.0423 Da; SMILES C1=C2C=C(C=C(C2=C(C=C1O)O)O)O; database ids pubchem:440202

Genes, in cluster order
- pks1 (AAD38786.1; 2159 aa, + strand): polyketide synthase. predicted role: biosynthetic; domain order SAT - PKS_KS(Iterative-KS) - PKS_AT - PT - ACP - PP-binding - Thioesterase

References: PMID 10628853